Organism: Homo sapiens

Regulation collected from pathway and interaction resources:
1. ATM (Serine-protein kinase ATM) acts on [this gene product] [SPIKE; PMID 17525332]
2. ATR (Serine/threonine-protein kinase ATR) acts on [this gene product] [SPIKE; PMID 18077418]
3. FOXP3 (Forkhead box protein P3) regulates transcription of [this gene product] [HTRIdb; PMID 20554955]
4. hsa-miR-1-3p targets the mRNA of [this gene product] [miRecords; PMID 15685193]
5. Binding partners, no direction known: COIL [HPRD, SPIKE; PMID 16713569]; CUL3 [HINT, InnateDB, Lit-BM-17; PMID 19256485, 19261606, 30190310, 33961781, 34591642, 37207277, 21145461, 19295130, 25011449]; DDI1 [HuRI, IntAct; PMID 25416956, 32296183]; OSTF1 [HINT, HuRI; PMID 33961781]; RCN3 [HPRD, SPIKE; PMID 16189514, 16713569]; SERTAD1 [HPRD, HuRI, IntAct, SPIKE; PMID 16189514, 32296183, 16713569]; STAM2 [HuRI, IntAct; PMID 25416956, 32296183]; TRIM23 [HuRI, IntAct; PMID 25416956, 32296183]; UBQLN1 [HPRD, HuRI, IntAct, SPIKE; PMID 16189514, 32296183, 16713569]; UBQLN4 [HPRD, SPIKE; PMID 16713569]; USHBP1 [HPRD, SPIKE; PMID 16189514, 16713569]

Intercellular roles and location: intracellular

Target: KLHL42
Identifier: Q9P2K6
Protein name: Kelch-like protein 42